Regulon: SO2282 regulon
Organism: Shewanella sp ANA-3
Source: RegPrecise 3
Regulator type: Transcription factor
Size: 3 genes in 3 operons
Method: comparative genomics reconstruction; positions are relative to the first gene's start codon
Biological process: Metabolite transport
Regulator family: GntR/MocR
Regulator locus tag: Shewana3_2266
Regulog: SO2282 - Shewanellaceae

Regulated operons:
Operon SO2282
  Sites: AATTGTACG-(0)-CATACAATA at -58 (score 8.1); TATTGTCAT-(1)-GGTACAATT at 17 (score 8.1)
  SO2282 (Shewana3_2266): Transcriptional regulator, GntR family
Operon PF07690
  Site: AATTGTTAC-(0)-CCTACAATT at -75 (score 7.2)
  PF07690 (Shewana3_2268): Drug resistance transporter, Bcr/CflA subfamily
Operon PF01810
  Sites: AATTGTACC-(1)-ATGACAATA at -104 (score 8.1); TATTGTATG-(0)-CGTACAATT at -28 (score 8.1)
  PF01810 (Shewana3_2265): Transporter, LysE family
